Cytochrome P450 2U1 (CYP2U1, UniProt Q7Z449)

Organism: Homo sapiens
Cofactors: Heme
EC: 1.14.14.1

Function:
Catalyzes the hydroxylation of arachidonic acid, docosahexaenoic acid and other long chain fatty acids. May modulate the arachidonic acid signaling pathway and play a role in other fatty acid signaling processes.

Reactions catalysed:
Arachidonic acid + Oxygen => 19(S)-HETE + Water
Arachidonic acid + Oxygen => 20-Hydroxyeicosatetraenoic acid + Water